Ligand: GP5
Organism: Homo sapiens
Protein name: Platelet glycoprotein V

Receptors in cell-cell communication lists:
- ITGAM (Integrin alpha-M): listed by Cellinker (via LIANA), NicheNet v2
- ITGB2 (Integrin beta-2): listed by Cellinker (via LIANA), NicheNet v2
- LAYN (Layilin): listed by Cellinker (via LIANA), NicheNet v2
- SELP (P-selectin): listed by Cellinker (via LIANA), NicheNet v2